MNXR172259: cyanidin 3-O-glucoside 5-O-glucosyltransferase (acyl-glucose)

Reaction: aldehydo-D-glucose + H(+) + vanillate = 1-O-(4-hydroxy-3-methoxybenzoyl)-beta-D-glucose + H2O
Mass and charge balanced.
Compounds:
- aldehydo-D-glucose (MNXM1364062; chebi:42758), C6H12O6, charge 0, SMILES O=C[C@H](O)[C@@H](O)[C@H](O)[C@H](O)CO
- H(+) (MNXM1; mnx:PROTON), H, charge 1, SMILES [H+]
- vanillate (MNXM982; chebi:16632), C8H7O4, charge -1, SMILES COC1=C(O)C=CC(C(=O)[O-])=C1
- 1-O-(4-hydroxy-3-methoxybenzoyl)-beta-D-glucose (MNXM97184; chebi:71512), C14H18O9, charge 0, SMILES COC1=C(O)C=CC(C(=O)O[C@@H]2O[C@H](CO)[C@@H](O)[C@H](O)[C@H]2O)=C1
- H2O (WATER; mnx:WATER), H2O, charge 0, SMILES [H]O[H]
EC numbers: 2.4.1.299 (cyanidin 3-O-glucoside 5-O-glucosyltransferase (acyl-glucose)); 2.4.1.300 (cyanidin 3-O-glucoside 7-O-glucosyltransferase (acyl-glucose))

The same reaction in each source database:
- SABIO-RK 14380: H2O + 1-O-Vanilloyl-beta-D-glucose = Glucose + Vanillate
